periplasmic protein disulfide isomerase I (oxidized) (cpd15446) in ModelSEED biochemistry

formula X, charge 0, mass 1.0

Synonyms: protein disulfide isomerase I (oxidized)

BiGG dsbaox

Formed in:
- 2 H+ [inside] + periplasmic protein disulfide isomerase I (reduced) [outside] + Ubiquinone-8 [inside] <=> periplasmic protein disulfide isomerase I (oxidized) [outside] + Ubiquinol-8 [inside] (rxn08366)
- 2 H+ [inside] + periplasmic protein disulfide isomerase I (reduced) [outside] + Menaquinone 8 [inside] <=> periplasmic protein disulfide isomerase I (oxidized) [outside] + Menaquinol 8 [inside] (rxn08367)